3-Methyl-beta-keto-L-tyrosyl-[pcp] (cpd13435) in ModelSEED biochemistry

formula C10H10NO3RS, charge 0, mass 225.0; SMILES *SC(=O)[C@@H](N)C(=O)c1ccc(O)c(C)c1

KEGG C12464

Formed in:
- S-Adenosyl-L-methionine + beta-Keto-L-tyrosyl-[pcp] <=> S-Adenosyl-homocysteine + H+ + 3-Methyl-beta-keto-L-tyrosyl-[pcp] (rxn07157)
Consumed in:
- 3-Methyl-beta-keto-L-tyrosyl-[pcp] <=> 2-Hydroxy-3-methyl-beta-keto-L-tyrosyl-[pcp] (rxn07158)